EC 3.4.16.2: lysosomal Pro-Xaa carboxypeptidase (BRENDA) (part 1 of 2)
Reaction: Cleavage of a -Pro-/-Xaa bond to release a C-terminal amino acid
Class: Hydrolases > Acting on peptide bonds (peptidases) > Serine-type carboxypeptidases
Synonyms: Carboxypeptidase P, Carboxypeptidase R, TAFI, proline carboxypeptidase, lysosomal carboxypeptidase, prolylcarboxypeptidase, angiotensinase C, lysosomal carboxypeptidase C, carboxypeptidase, peptidylprolylamino acid, carboxypeptidase, aminoacylproline, aminoacylproline carboxypeptidase, prolyl carboxypeptidase, proline-specific carboxypeptidase P, PCP, EC 3.4.12.4, PRCP, PKA, HUVEC PK activator, endothelial cell prekallikrein activator, matrix PK activator, serine protease prolylcarboxypeptidase, thrombin-activatable fibrinolysis inhibitor, lysosomal Pro-X carboxypeptidase, CPP, CPA6, procarboxypeptidase U, plasma procarboxypeptidase B, carboxypeptidase A6, carboxypeptidase, plasma carboxypeptidase, prolyl-carboxypeptidase

Protein:
- Homo sapiens, Sus scrofa, Stenotrophomonas maltophilia, Oryza sativa, Penicillium janthinellum, Mus musculus [Tan 1993, Odya 1981, Skidgel 1981, Odya 1978, Yang 1968, Jackman 1995, Suga 1995, Gacko 1998, Shariat-Madar 2004a, Moreira 2002, Shariat-Madar 2002, Shariat-Madar 2005, Shariat-Madar 2004b, Tan 2004, Mishra 2006, Wang 2006, Furusawa 2008a, Perkins 2008, Ward 2007, Mallela 2009, Lyons 2008, Huang 2007, Wang 2007, Furusawa 2008b, Mallela 2008]
- further papers [Iwatsuki 2009, Zhang 2009, Wallingford 2009, Ngo 2009, Zhao 2010, Graham 2012a, Graham 2012b, Graham 2014, Jeong 2014, Duan 2014, Kehoe 2014, Grobe 2013]
- hog; Sus scrofa [Kakimoto 1973]
- C5H0E3; Tenebrio molitor [Goptar 2013]
- Prcp (D4AA31); Rattus norvegicus [Qin 2009]
- PRCP (P42785); Homo sapiens [Abeywickrema 2010]
- Prcp (Q7TMR0); Mus musculus [Palmiter 2009]

Natural substrates and products:
- overexpression of prolylcarboxypeptidase enhances plasma prekallikrein activation on Chinese hamster ovary cells; Homo sapiens [Shariat-Madar 2005]
- the enzyme is a plasma prekallikrein activator; Homo sapiens [Shariat-Madar 2004b]
- alpha-melanocyte-stimulating hormone + H2O -> ? (evidence is provided that in mice, PRCP degrades alpha-melanocyte-stimulating hormone to an inactive form that is unable to inhibit food intake); Mus musculus [Palmiter 2009]
- alpha-melanocyte-stimulating hormone + H2O -> ? (using recombinant PRCP it is shown that PRCP removes the C-terminal amino acid of alpha-melanocyte-stimulating hormone1-13, producing alpha-melanocyte-stimulating hormone1-12, which is not neuroactive); Mus musculus [Wallingford 2009]
- YPRPIHPA + H2O -> ? (using a peptidomic approach a single peptide YPRPIHPA is identified as a novel substrate for PRCP in human cerebrospinal fluid. The peptide YPRPIHPA is from the extracellular portion of human endothelin B receptor like protein 2); Homo sapiens [Zhao 2010]

Substrates and products:
- no substrates: L-Pro 4-nitroanilide, succinyl-L-Ala-L-Ala-L-Pro-L-Phe 4-nitroanilide, succinyl-L-Ala-L-Ala-L-Pro-L-Leu 4-nitroanilide. Enzyme is strictly specific for proline residues; Tenebrio molitor [Goptar 2013]
- (des-Arg9)-bradykinin + H2O -> ? (enzyme cleaves the -Pro7-/-Phe8-OH bond); Sus scrofa [Tan 2004]
- 1-dimethylaminonaphthalene-5-sulfonyl-Pro-Phe + H2O -> 1-dimethylaminonaphthalene-5-sulfonyl-Pro + Phe; Sus scrofa [Kakimoto 1973]
- 3-(2-furyl)acryloyl-peptide + H2O -> ? (substrate used in the carboxypeptidase assay); Homo sapiens [Lyons 2008]
- 4-phenylazobenzyloxycarbonyl-Pro-Leu + H2O -> 4-phenylazobenzyloxycarbonyl-Pro + Leu; Sus scrofa [Yang 1968]
- 7-methoxycoumarin-4-acetyl-Pro-Pro-Lys + H2O -> ?; Homo sapiens [Abeywickrema 2010]
- [des-Arg9]bradykinin + H2O -> ?; Homo sapiens [Tan 1993]
- Ala-Pro-4-nitroanilide + H2O -> Ala-Pro + 4-nitroaniline; Homo sapiens [Shariat-Madar 2004a, Mallela 2008]
- angiotensin II + H2O -> ?; Homo sapiens, Sus scrofa, Stenotrophomonas maltophilia [Tan 1993, Yang 1968, Suga 1995]
- angiotensin II + H2O -> ? (about 35% of the activity with angiotensin III); Homo sapiens [Odya 1981, Odya 1978]
- angiotensin III + H2O -> ?; Homo sapiens [Tan 1993, Odya 1981, Odya 1978]
- angiotensin III + H2O -> angiotensin 2-7 + phenylalanine (mutant DELTA317-496 is able to carry out this reaction); Homo sapiens [Mallela 2008]
- dansyl-Pro-Phe + H2O -> dansyl-Pro + Phe; Sus scrofa [Yang 1968]
- Gliadin + H2O -> ? (product: enzyme is able to cleave gliadins, the major dietary proteins of Tenebrio molitor larvae); Tenebrio molitor [Goptar 2013]
- Gly-Pro-4-nitroanilide + H2O -> Gly-Pro + 4-nitroaniline; Homo sapiens [Shariat-Madar 2004a]
- L-Ala-L-Pro 4-nitroanilide + H2O -> L-Ala-L-Pro + 4-nitroaniline; Tenebrio molitor [Goptar 2013]
- lariatin A + H2O -> ? (C-terminal-lacking fragments of the anti-mycobacterial peptide lariatin A, isolated from a culture broth of Rhodococcus jostii, are obtained by hydrolysis using carboxypeptidase P and their anti-mycobacterial activities are evaluated. Lys17 is found to be essential for their antimicrobial activity); Penicillium janthinellum [Iwatsuki 2009]
- Myoglobin + H2O -> ?; Penicillium janthinellum [Furusawa 2008a, Furusawa 2008b]
- N-benzyloxycarbonyl-Gly-L-Pro 4-nitroanilide + H2O -> N-benzyloxycarbonyl-Gly-L-Pro + 4-nitroaniline; Tenebrio molitor [Goptar 2013]
- N-benzyloxycarbonyl-Gly-Pro-Phe + H2O -> N-benzyloxycarbonyl-Gly-Pro + Phe; Sus scrofa [Yang 1968]
- N-benzyloxycarbonyl-L-Ala-L-Ala-L-Pro 4-nitroanilide + H2O -> N-benzyloxycarbonyl-L-Ala-L-Ala-L-Pro + 4-nitroaniline; Tenebrio molitor [Goptar 2013]
- N-benzyloxycarbonyl-L-Ala-L-Pro 4-nitroanilide + H2O -> N-benzyloxycarbonyl-L-Ala-L-Pro + 4-nitroaniline; Tenebrio molitor [Goptar 2013]
- N-benzyloxycarbonyl-L-Pro 4-nitroanilide + H2O -> N-benzyloxycarbonyl-L-Pro + 4-nitroaniline; Tenebrio molitor [Goptar 2013]
- N-benzyloxycarbonyl-L-Pro-L-Ala + H2O -> N-benzyloxycarbonyl-L-Pro + L-Ala; Homo sapiens [Skidgel 1981, Odya 1978]
- N-benzyloxycarbonyl-L-Pro-L-Phe + H2O -> N-benzyloxycarbonyl-L-Pro + L-Phe; Tenebrio molitor [Goptar 2013]
- N-benzyloxycarbonyl-L-Pro-Leu + H2O -> N-benzyloxycarbonyl-L-Pro + L-Leu; Stenotrophomonas maltophilia [Suga 1995]
- N-benzyloxycarbonyl-Pro-Ala + H2O -> N-benzyloxycarbonyl-Pro + Ala; Homo sapiens [Skidgel 1981, Jackman 1995]
- N-benzyloxycarbonyl-Pro-Ala + H2O -> N-benzyloxycarbonyl-Pro + Ala (33% of the activity with angiotensin III); Homo sapiens [Odya 1981, Odya 1978]
- N-benzyloxycarbonyl-Pro-Leu + H2O -> N-benzyloxycarbonyl-Pro + Leu; Stenotrophomonas maltophilia [Suga 1995]
- N-benzyloxycarbonyl-Pro-Leu + H2O -> N-benzyloxycarbonyl-Pro + Leu (12% of the activity with angiotensin III); Homo sapiens [Odya 1981, Odya 1978]
- N-benzyloxycarbonyl-Pro-Phe + H2O -> N-benzyloxycarbonyl-Pro + Phe; Sus scrofa, Homo sapiens [Kakimoto 1973, Yang 1968]
- N-benzyloxycarbonyl-Pro-Phe + H2O -> N-benzyloxycarbonyl-Pro + Phe (8% of the activity with angiotensin III); Homo sapiens [Odya 1981, Odya 1978]
- N-benzyloxycarbonyl-Pro-Ser + H2O -> N-benzyloxycarbonyl-Pro + Ser (7% of the activity with angiotensin III); Homo sapiens [Odya 1981, Odya 1978]
- N-benzyloxycarbonyl-Pro-Val + H2O -> N-benzyloxycarbonyl-Pro + Val; Homo sapiens, Sus scrofa [Yang 1968]
- N-benzyloxycarbonyl-Pro-Val + H2O -> N-benzyloxycarbonyl-Pro + Val (28% of the activity with angiotensin III); Homo sapiens [Odya 1981, Odya 1978]
- prekallikrein + H2O -> ?; Homo sapiens [Shariat-Madar 2002]
- prekallikrein + H2O -> ? (product: production of a 51000 Da heavy chain and 2 faint light chains of 39000 Da and 36000 Da); Homo sapiens [Shariat-Madar 2004a]
- saralasin + H2O -> ?; Homo sapiens [Odya 1978]

Metals and ions:
- Ca2+ (optimal activity at 0.01 mM); Homo sapiens [Shariat-Madar 2004a]
- Ca2+ (optimal activity at 0.01 mM Ca2+ and 1 mM Mg2+); Homo sapiens [Shariat-Madar 2004b]
- CaCl2 (optimal activity at 0.01 mM); Homo sapiens [Shariat-Madar 2002]
- Mg2+ (optimal activity at 0.01 mM Ca2+ and 1 mM Mg2+); Homo sapiens [Shariat-Madar 2004b]
- Mg2+ (optimal activity at 1 mM); Homo sapiens [Shariat-Madar 2004a]
- MgCl2 (optimal activity at 1 mM); Homo sapiens [Shariat-Madar 2002]

Activators (+):
- in cells, treated with 30 nM dexamethasone plus 1 nM DAMGO ([D-Ala2, N-Me-Phe4, Gly5-ol]-Enkephalin), the prolyl-carboxypeptidase gene is up-regulated; Homo sapiens [Ward 2007]
- As2O3 (when seedlings are raised under 25 and 50 microM As2O3 in the medium, the activity level of carboxypeptidase is enhanced); Oryza sativa [Mishra 2006]
- thrombin; Mus musculus [Wang 2007]

Inhibitors (-):
- benzamidine has no effect at 10 mM; Homo sapiens [Shariat-Madar 2002]
- no inhibition by 1 mM EDTA, bradykinin 1-5 or angiotensin 1-7; Homo sapiens [Shariat-Madar 2004a]
- no inhibition by 1 mM EDTA, bradykinin1-5, or angiotensin 1-7; Homo sapiens [Shariat-Madar 2004b]
- (3R,4R)-4-[3-(4-chlorophenyl)-1H-pyrazol-5-yl]-1-(2,2-dimethylpropyl)-3-(4-fluorophenyl)piperidine (compound shows improved oral bioavailabilities); Homo sapiens, Mus musculus [Graham 2014]
- 2-[4-[3-(4-fluorophenyl)-1-methyl-1H-pyrazol-5-yl]-1-(2-phenylethyl)piperidin-4-yl]pyridine (most potent compound in the series); Homo sapiens, Mus musculus [Graham 2014]
- [(3S,4R)-1-tert-butyl-4-(2,4-difluorophenyl)pyrrolidin-3-yl](4-[(1Z)-1-[(2,5-dichlorophenyl)amino]-3-iminobut-1-en-1-yl]piperidin-1-yl)methanone; Homo sapiens [Graham 2012a]
- [(3S,4R)-1-tert-butyl-4-(2,4-difluorophenyl)pyrrolidin-3-yl](4-[(1Z)-1-[(2,5-dichlorophenyl)amino]-3-iminobut-1-en-1-yl]piperidin-1-yl)methanone (compound has good levels of unbound compound in pure plasma); Mus musculus [Graham 2012a]
- [(3S,4R)-1-tert-butyl-4-(2,4-difluorophenyl)pyrrolidin-3-yl](4-[(1Z)-1-[(3-chloro-4-fluorophenyl)amino]-3-iminoprop-1-en-1-yl]piperidin-1-yl)methanone; Homo sapiens [Graham 2012a]
- [(3S,4R)-1-tert-butyl-4-(2,4-difluorophenyl)pyrrolidin-3-yl](4-[(1Z)-1-[(3-chloro-4-fluorophenyl)amino]-3-iminoprop-1-en-1-yl]piperidin-1-yl)methanone (compound achieves greater than 99% plasma target engagement with low brain exposure and has good levels of unbound compound in pure plasma); Mus musculus [Graham 2012a]
- [4-[1-(3-chloro-4-fluorophenyl)-1H-pyrazol-5-yl]piperidin-1-yl][(1R,2R,4S)-2-(2,4-difluorophenyl)-4-(dimethylamino)-4-methylcyclopentyl]methanone; Homo sapiens [Graham 2012b]
- [4-[1-(3-chloro-4-fluorophenyl)-1H-pyrazol-5-yl]piperidin-1-yl][(1R,2R,4S)-2-(2,4-difluorophenyl)-4-(dimethylamino)-4-methylcyclopentyl]methanone (compound has a superior in vivo profile, and also maintains a low brain to plasma ratio); Mus musculus [Graham 2012b]
- angiotensin I (inhibits the mutant DELTA317-496 in a dose-dependent manner); Homo sapiens [Mallela 2008]
- angiotensin II; Homo sapiens [Shariat-Madar 2004b]
- angiotensin II (IC50: 0.002 mM); Homo sapiens [Shariat-Madar 2002]
- angiotensin II (IC50: 0.1 mM); Homo sapiens [Moreira 2002]
- angiotensin II (IC50: 3 mM, inhibits hydrolysis of Gly-Pro-4-nitroanilide); Homo sapiens [Shariat-Madar 2004a]
- angiotensin III (inhibits the mutant DELTA317-496 in a dose-dependent manner); Homo sapiens [Mallela 2008]
- anti-PRCP; Homo sapiens [Shariat-Madar 2004a]
- antipain (IC50: 0.002 mM); Homo sapiens [Shariat-Madar 2002]
- antipain (IC50: 0.05 mM); Homo sapiens [Moreira 2002]
- Benzoyl-D-Phe; Sus scrofa [Kakimoto 1973]
- benzyloxycarbonyl-Pro-Pro-aldehyde dimethyl acetal (IC50: 0.001 mM); Homo sapiens [Shariat-Madar 2002]
- benzyloxycarbonyl-Pro-Pro-aldehyde-dimethyl acetal; Homo sapiens [Shariat-Madar 2004a]
- benzyloxycarbonyl-Pro-prolinal (IC50: 0.5 mM, inhibits hydrolysis of H-Gly-Pro-4-nitroanilide); Homo sapiens [Shariat-Madar 2004a]
- Benzylsuccinic acid; Homo sapiens [Lyons 2008]
- bradykinin; Homo sapiens [Shariat-Madar 2004a, Shariat-Madar 2004b]
- bradykinin (IC50: 0.1 mM); Homo sapiens [Shariat-Madar 2002]
- bradykinin (IC50: 3 mM); Homo sapiens [Moreira 2002]
- corn trypsin inhibitor (IC50: 100 nM); Homo sapiens [Moreira 2002]
- corn trypsin inhibitor (IC50: 40 nM); Homo sapiens [Shariat-Madar 2002]
- corn trypsin inhibitor (binds to prekallikrein to prevent activation, but does not directly inhibit the active site of either enzyme); Homo sapiens [Shariat-Madar 2004a]
- diisopropyl fluorophosphate; Homo sapiens, Sus scrofa [Tan 1993, Odya 1978, Kakimoto 1973]
- diisopropyl fluorophosphate (1 mM); Homo sapiens [Shariat-Madar 2002]
- diisopropyl fluorophosphate (1 mM, complete inhibition); Homo sapiens [Odya 1981]
- diisopropyl fluorophosphate (noncompetitive); Homo sapiens [Jackman 1995]
- diisopropyl fluorophosphonate; Homo sapiens [Shariat-Madar 2004b]
- diisopropyl fluorophosphonate (IC50: 50 nM); Homo sapiens [Shariat-Madar 2004a]
- ebelactone B (noncompetitive); Homo sapiens [Jackman 1995]
- EDTA; Stenotrophomonas maltophilia [Suga 1995]
- HgCl2 (IC50: 0.5 mM); Homo sapiens [Shariat-Madar 2002]
- iodoacetamide; Stenotrophomonas maltophilia [Suga 1995]
- leupeptin; Homo sapiens [Shariat-Madar 2004b]
- leupeptin (0.1 mM); Homo sapiens [Shariat-Madar 2002]
- leupeptin (IC50: 0.8 mM, inhibits hydrolysis of Gly-Pro-4-nitroanilide); Homo sapiens [Shariat-Madar 2004a]
- N-(9-fluorenyl)methoxycarbonyl-Ala-Pyr-CN (IC50: 50 nM); Homo sapiens [Shariat-Madar 2002]
- N-(9-fluorenyl)methoxycarbonyl-aminoacylpyrrolidine-2-nitrile (IC50: 0.1 mM); Homo sapiens [Moreira 2002]
- N-benzyloxycarbonyl-Pro-prolinal; Homo sapiens, Tenebrio molitor [Tan 1993, Goptar 2013]
- N-benzyloxycarbonyl-prolyl-prolinal (the inhibition of PRCP activity by small molecule protease inhibitors administered peripherally or centrally decreased food intake in both wild-type and obese mice); Mus musculus [Wallingford 2009]
- NEM (3 mM, 30% inhibition); Homo sapiens [Shariat-Madar 2002]
- o-phenanthroline; Stenotrophomonas maltophilia [Suga 1995]
- p-chloromercuriphenylsulfonic acid (1 mM, 15% inhibition); Homo sapiens [Tan 1993]
- PCMB; Stenotrophomonas maltophilia [Suga 1995]
- PCMB (1 mM, 15% inhibition); Homo sapiens [Tan 1993]
- pepstatin; Homo sapiens [Odya 1978]
- pepstatin (0.3 mM, complete inhibition); Homo sapiens [Odya 1981]
- phenylmethyl sulfonyl fluoride (3 mM); Homo sapiens [Shariat-Madar 2002]
- phenylmethylsulfonyl fluoride; Stenotrophomonas maltophilia, Homo sapiens [Suga 1995, Shariat-Madar 2004b]
- phenylmethylsulfonyl fluoride (1 mM, complete inhibition); Homo sapiens [Odya 1981]
- phenylmethylsulfonyl fluoride (IC50: 0.6 mM); Homo sapiens [Shariat-Madar 2004a]
- potato carboxypeptidase inhibitor; Homo sapiens, Mus musculus [Lyons 2008, Wang 2007]
- protease inhibitors of the blood plasma; Homo sapiens [Gacko 1998]
- t-butyl carbamate-prolyl-prolinal (the inhibition of PRCP activity by small molecule protease inhibitors administered peripherally or centrally decreased food intake in both wild-type and obese mice); Mus musculus [Wallingford 2009]
- Z-Pro-prolinal; Homo sapiens [Shariat-Madar 2004b]
- Z-prolyl-prolinal; Mus musculus [Grobe 2013]

Ki:
- 0.0000003 mM for [4-[1-(3-chloro-4-fluorophenyl)-1H-pyrazol-5-yl]piperidin-1-yl][(1R,2R,4S)-2-(2,4-difluorophenyl)-4-(dimethylamino)-4-methylcyclopentyl]methanone (pH not specified in the publication, temperature not specified in the publication); Mus musculus [Graham 2012b]
- 0.0000004 mM for [(3S,4R)-1-tert-butyl-4-(2,4-difluorophenyl)pyrrolidin-3-yl](4-[(1Z)-1-[(2,5-dichlorophenyl)amino]-3-iminobut-1-en-1-yl]piperidin-1-yl)methanone (pH not specified in the publication, temperature not specified in the publication); Mus musculus [Graham 2012a]
- 0.0000005 mM for [(3S,4R)-1-tert-butyl-4-(2,4-difluorophenyl)pyrrolidin-3-yl](4-[(1Z)-1-[(3-chloro-4-fluorophenyl)amino]-3-iminoprop-1-en-1-yl]piperidin-1-yl)methanone (pH not specified in the publication, temperature not specified in the publication); Mus musculus [Graham 2012a]
- 0.0000009 mM for [(3S,4R)-1-tert-butyl-4-(2,4-difluorophenyl)pyrrolidin-3-yl](4-[(1Z)-1-[(2,5-dichlorophenyl)amino]-3-iminobut-1-en-1-yl]piperidin-1-yl)methanone (in 100% mouse plasma, pH not specified in the publication, temperature not specified in the publication); Mus musculus [Graham 2012a]
- 0.0000013 mM for [4-[1-(3-chloro-4-fluorophenyl)-1H-pyrazol-5-yl]piperidin-1-yl][(1R,2R,4S)-2-(2,4-difluorophenyl)-4-(dimethylamino)-4-methylcyclopentyl]methanone (in 100% mouse plasma, pH not specified in the publication, temperature not specified in the publication); Mus musculus [Graham 2012b]
- 0.0000014 mM for [(3S,4R)-1-tert-butyl-4-(2,4-difluorophenyl)pyrrolidin-3-yl](4-[(1Z)-1-[(3-chloro-4-fluorophenyl)amino]-3-iminoprop-1-en-1-yl]piperidin-1-yl)methanone (in 100% mouse plasma, pH not specified in the publication, temperature not specified in the publication); Mus musculus [Graham 2012a]
- 0.0037 mM for N-benzyloxycarbonyl-Pro-prolinal (pH 5.6, 30°C); Tenebrio molitor [Goptar 2013]

IC50:
- 0.0000002 mM for [(3S,4R)-1-tert-butyl-4-(2,4-difluorophenyl)pyrrolidin-3-yl](4-[(1Z)-1-[(3-chloro-4-fluorophenyl)amino]-3-iminoprop-1-en-1-yl]piperidin-1-yl)methanone (pH not specified in the publication, temperature not specified in the publication); Homo sapiens [Graham 2012a]
- 0.0000002 mM for [4-[1-(3-chloro-4-fluorophenyl)-1H-pyrazol-5-yl]piperidin-1-yl][(1R,2R,4S)-2-(2,4-difluorophenyl)-4-(dimethylamino)-4-methylcyclopentyl]methanone (pH not specified in the publication, temperature not specified in the publication); Mus musculus [Graham 2012b]
- 0.0000003 mM for [(3S,4R)-1-tert-butyl-4-(2,4-difluorophenyl)pyrrolidin-3-yl](4-[(1Z)-1-[(2,5-dichlorophenyl)amino]-3-iminobut-1-en-1-yl]piperidin-1-yl)methanone (pH not specified in the publication, temperature not specified in the publication); Homo sapiens [Graham 2012a]
- 0.0000003 mM for [(3S,4R)-1-tert-butyl-4-(2,4-difluorophenyl)pyrrolidin-3-yl](4-[(1Z)-1-[(3-chloro-4-fluorophenyl)amino]-3-iminoprop-1-en-1-yl]piperidin-1-yl)methanone (pH not specified in the publication, temperature not specified in the publication); Mus musculus [Graham 2012a]
- 0.0000003 mM for [4-[1-(3-chloro-4-fluorophenyl)-1H-pyrazol-5-yl]piperidin-1-yl][(1R,2R,4S)-2-(2,4-difluorophenyl)-4-(dimethylamino)-4-methylcyclopentyl]methanone (pH not specified in the publication, temperature not specified in the publication); Homo sapiens [Graham 2012b]
- 0.0000004 mM for [(3S,4R)-1-tert-butyl-4-(2,4-difluorophenyl)pyrrolidin-3-yl](4-[(1Z)-1-[(2,5-dichlorophenyl)amino]-3-iminobut-1-en-1-yl]piperidin-1-yl)methanone (pH not specified in the publication, temperature not specified in the publication); Mus musculus [Graham 2012a]
- 0.0000007 mM for 2-[4-[3-(4-fluorophenyl)-1-methyl-1H-pyrazol-5-yl]-1-(2-phenylethyl)piperidin-4-yl]pyridine (pH not specified in the publication, temperature not specified in the publication); Mus musculus [Graham 2014]
- 0.0000033 mM for 2-[4-[3-(4-fluorophenyl)-1-methyl-1H-pyrazol-5-yl]-1-(2-phenylethyl)piperidin-4-yl]pyridine (pH not specified in the publication, temperature not specified in the publication); Homo sapiens [Graham 2014]
- 0.00004 mM for corn trypsin inhibitor (IC50: 40 nM); Homo sapiens [Shariat-Madar 2002]
- 0.00005 mM for diisopropyl fluorophosphonate (IC50: 50 nM); Homo sapiens [Shariat-Madar 2004a]
- 0.00005 mM for N-(9-fluorenyl)methoxycarbonyl-Ala-Pyr-CN (IC50: 50 nM); Homo sapiens [Shariat-Madar 2002]
- 0.00005 mM for potato carboxypeptidase inhibitor; Homo sapiens [Lyons 2008]
- 0.000066 mM for (3R,4R)-4-[3-(4-chlorophenyl)-1H-pyrazol-5-yl]-1-(2,2-dimethylpropyl)-3-(4-fluorophenyl)piperidine (pH not specified in the publication, temperature not specified in the publication); Homo sapiens [Graham 2014]
- 0.0001 mM for corn trypsin inhibitor (IC50: 100 nM); Homo sapiens [Moreira 2002]
- 0.00018 mM for (3R,4R)-4-[3-(4-chlorophenyl)-1H-pyrazol-5-yl]-1-(2,2-dimethylpropyl)-3-(4-fluorophenyl)piperidine (pH not specified in the publication, temperature not specified in the publication); Mus musculus [Graham 2014]
- 0.001 mM for benzyloxycarbonyl-Pro-Pro-aldehyde dimethyl acetal (IC50: 0.001 mM); Homo sapiens [Shariat-Madar 2002]
- 0.002 mM for angiotensin II (IC50: 0.002 mM); Homo sapiens [Shariat-Madar 2002]
- 0.002 mM for antipain (IC50: 0.002 mM); Homo sapiens [Shariat-Madar 2002]
- 0.007 mM for Benzylsuccinic acid; Homo sapiens [Lyons 2008]
- 0.05 mM for antipain (IC50: 0.05 mM); Homo sapiens [Moreira 2002]
- 0.1 mM for angiotensin II (IC50: 0.1 mM); Homo sapiens [Moreira 2002]
- 0.1 mM for bradykinin (IC50: 0.1 mM); Homo sapiens [Shariat-Madar 2002]
- 0.1 mM for N-(9-fluorenyl)methoxycarbonyl-aminoacylpyrrolidine-2-nitrile (IC50: 0.1 mM); Homo sapiens [Moreira 2002]
- 0.5 mM for benzyloxycarbonyl-Pro-prolinal (IC50: 0.5 mM, inhibits hydrolysis of H-Gly-Pro-4-nitroanilide); Homo sapiens [Shariat-Madar 2004a]
- 0.5 mM for HgCl2 (IC50: 0.5 mM); Homo sapiens [Shariat-Madar 2002]
- 0.6 mM for phenylmethylsulfonyl fluoride (IC50: 0.6 mM); Homo sapiens [Shariat-Madar 2004a]
- 0.8 mM for leupeptin (IC50: 0.8 mM, inhibits hydrolysis of Gly-Pro-4-nitroanilide); Homo sapiens [Shariat-Madar 2004a]
- 1 mM for angiotensin I; Homo sapiens [Mallela 2008]
- 3 mM for angiotensin II (IC50: 3 mM, inhibits hydrolysis of Gly-Pro-4-nitroanilide); Homo sapiens [Shariat-Madar 2004a]
- 3 mM for bradykinin (IC50: 3 mM); Homo sapiens [Moreira 2002]

KM:
- 0.0000067 mM for prekallikrein (pH 7.1, 37°C); Homo sapiens [Shariat-Madar 2002]
- 0.000017 mM for prekallikrein; Homo sapiens [Shariat-Madar 2004a]
- 0.095 mM for N-benzyloxycarbonyl-L-Ala-L-Pro 4-nitroanilide (pH 5.6, 30°C); Tenebrio molitor [Goptar 2013]
- 0.1 mM for myoglobin (Michaelis-Menten kinetics in the bulk solution); Penicillium janthinellum [Furusawa 2008a]
- 0.13 mM for myoglobin (transient kinetics CPP on the QCM); Penicillium janthinellum [Furusawa 2008a, Furusawa 2008b]
- 0.147 mM for N-benzyloxycarbonyl-Gly-L-Pro 4-nitroanilide (pH 5.6, 30°C); Tenebrio molitor [Goptar 2013]
- 0.157 mM for L-Ala-L-Pro 4-nitroanilide (pH 5.6, 30°C); Tenebrio molitor [Goptar 2013]
- 0.17 mM for N-benzyloxycarbonyl-L-Pro 4-nitroanilide (pH 5.6, 30°C); Tenebrio molitor [Goptar 2013]
- 0.26 mM for N-benzyloxycarbonyl-L-Pro-Leu; Stenotrophomonas maltophilia [Suga 1995]
- 0.34 mM for angiotensin II; Stenotrophomonas maltophilia [Suga 1995]
- 0.34 mM for N-benzyloxycarbonyl-L-Ala-L-Ala-L-Pro 4-nitroanilide (pH 5.6, 30°C); Tenebrio molitor [Goptar 2013]
- 0.77 mM for N-benzyloxycarbonyl-Pro-Phe; Homo sapiens [Odya 1981]
- 1 mM for angiotensin II; Homo sapiens [Odya 1981, Odya 1978]
- 1.3 mM for N-benzyloxycarbonyl-Pro-Phe; Sus scrofa [Kakimoto 1973]
- 1.5 mM for Ala-Pro-4-nitroanilide (mutant DELTA317-496); Homo sapiens [Mallela 2008]
- 2 mM for angiotensin III; Homo sapiens [Odya 1981, Odya 1978]
- 2.4 mM for Ala-Pro-4-nitroanilide (pH 5.5, 37°C); Homo sapiens [Shariat-Madar 2004a]
- 3.1 mM for Ala-Pro-4-nitroanilide (wild-type); Homo sapiens [Mallela 2008]
- 4 mM for Gly-Pro-4-nitroanilide (pH 5.5, 37°C); Homo sapiens [Shariat-Madar 2004a]
- 4.7 mM for N-benzyloxycarbonyl-L-Pro-L-Ala; Homo sapiens [Skidgel 1981, Odya 1978]

References:
[Tan 1993] Tan, F.; Morris, P.W.; Skidgel, R.A.; Erdös, E.G. Sequencing and cloning of human prolylcarboxypeptidase (angiotensinase C). Similarity to both serine carboxypeptidase and prolylendopeptidase families [published erratum appears in J Biol Chem 1993 Dec 5;268(34):26032 (1993), J. Biol. Chem., 268, 16631-16638.
[Odya 1981] Odya, C.E.; Erdös, E.G. Human prolylcarboxypeptidase (1981), Methods Enzymol., 80, 460-466.
[Skidgel 1981] Skidgel, R.A.; Wickstrom, E.; Kumamoto, K.; Erdös, E.G. Rapid radioassay for prolylcarboxypeptidase (angiotensinase C) (1981), Anal. Biochem., 118, 113-119.
[Odya 1978] Odya, C.E.; Marinkovic, D.V.; Hammon, K.J.; Stewart, T.A.; Erdös, E.G. Purification and properties of prolylcarboxypeptidase (angiotensinase C) from human kidney (1978), J. Biol. Chem., 253, 5927-5931.
[Kakimoto 1973] Kakimoto, T.; Oshima, G.; Yeh, H.S.J.; Erdös, E.G. Purification of lysosomal prolycarboxypeptidase angiotensinase C (1973), Biochim. Biophys. Acta, 302, 178-182.
[Yang 1968] Yang, H.Y.T.; Erdös, E.G.; Chiang, T.S. New enzymatic route for the inactivation of angiotensin (1968), Nature, 218, 1224-1226.
[Jackman 1995] Jackman, H.L.; Tan, F.; Schraufnagel, D.; Dragovic, T.; Dezsö, B.; Becker, R.P.; Erdös, E.G. Plasma membrane-bound and lysosomal peptidases in human alveolar macrophages (1995), Am. J. Respir. Cell Mol. Biol., 13, 196-204.
[Suga 1995] Suga, K.; Ito, K.; Tsuru, D.; Yoshimoto, T. Prolylcarboxypeptidase (angiotensinase C): purification and characterization of the enzyme from Xanthomanas maltophilia (1995), Biosci. Biotechnol. Biochem., 59, 298-301.
[Gacko 1998] Gacko, M.; Worowska, A.; Glowinski, S. Activity of lysosomal carboxypeptidase in aneurysmal aortic wall (1998), Bull. Pol. Acad. Sci. Biol. Sci., 46, 107-112.
[Shariat-Madar 2004a] Shariat-Madar, Z.; Mahdi, F.; Schmaier, A.H. Recombinant prolylcarboxypeptidase activates plasma prekallikrein (2004), Blood, 15, 4554-4561.
[Moreira 2002] Moreira, C.R.; Schmaier, A.H.; Mahdi, F.; da Motta, G.; Nader, H.B.; Shariat-Madar, Z. Identification of prolylcarboxypeptidase as the cell matrix-associated prekallikrein activator (2002), FEBS Lett., 523, 167-170.
[Shariat-Madar 2002] Shariat-Madar, Z.; Mahdi, F.; Schmaier, A.H. Identification and characterization of prolylcarboxypeptidase as an endothelial cell prekallikrein activator (2002), J. Biol. Chem., 277, 17962-17969.
[Shariat-Madar 2005] Shariat-Madar, Z.; Rahimy, E.; Mahdi, F.; Schmaier, A.H. Overexpression of prolylcarboxypeptidase enhances plasma prekallikrein activation on Chinese hamster ovary cells (2005), Am. J. Physiol., 289, H2697-H2703.
[Shariat-Madar 2004b] Shariat-Madar, Z.; Mahdi, F.; Schmaier, A.H. Recombinant prolylcarboxypeptidase activates plasma prekallikrein (2004), Blood, 103, 4554-4561.
[Tan 2004] Tan, F.; Erdoes, E.G. Lysosomal Pro-X carboxypeptidase (2004), Handbook of proteolytic enzymes (Barrett, A. J. , Rawlings, N. D. , Woessner, J. F. , eds. ) Academic Press, 2, 1936-1938.
[Mishra 2006] Mishra, S.; Dubey, R.S. Inhibition of ribonuclease and protease activities in arsenic exposed rice seedlings: role of proline as enzyme protectant (2006), J. Plant Physiol., 163, 927-936.
[Wang 2006] Wang, L.; Feng, Y.; Zhang, Y.; Zhou, H.; Jiang, S.; Niu, T.; Wei, L.J.; Xu, X.; Xu, X.; Wang, X. Prolylcarboxypeptidase gene, chronic hypertension, and risk of preeclampsia (2006), Am. J. Obstet. Gynecol., 195, 162-171.
[Furusawa 2008a] Furusawa, H.; Takano, H.; Okahata, Y. Transient kinetic studies of pH-dependent hydrolyses by exo-type carboxypeptidase P on a 27-MHz quartz crystal microbalance (2008), Anal. Chem., 80, 1005-1011.
[Perkins 2008] Perkins, R.; Ngo, M.D.; Mahdi, F.; Shariat-Madar, Z. Identification of lipopolysaccharide binding site on high molecular weight kininogen (2008), Biochem. Biophys. Res. Commun., 366, 938-943.
[Ward 2007] Ward, G.R.; Franklin, S.O.; Gerald, T.M.; Dempsey, K.T.; Clodfelter, D.E.; Krissinger, D.J.; Patel, K.M.; Vrana, K.E.; Howlett, A.C. Glucocorticoids plus opioids up-regulate genes that influence neuronal function (2007), Cell. Mol. Neurobiol., 27, 651-660.
[Mallela 2009] Mallela, J.; Yang, J.; Shariat-Madar, Z. Prolylcarboxypeptidase: A cardioprotective enzyme (2009), Int. J. Biochem. Cell Biol., 41, 477-481.
[Lyons 2008] Lyons, P.J.; Callaway, M.B.; Fricker, L.D. Characterization of carboxypeptidase a6, an extracellular matrix peptidase (2008), J. Biol. Chem., 283, 7054-7063.
[Huang 2007] Huang, X.D.; Tong, W.W.; Fan, X.L.; Li, Z.H. Application of HPLC-ESI-ITMS in the quality control of carboxyterminal sequence confirmation for the recombinant DNA product Hirudin Variant 3 (2007), J. Pharm. Biomed. Anal., 43, 533-539.
[Wang 2007] Wang, X.; Smith, P.L.; Hsu, M.Y.; Tamasi, J.A.; Bird, E.; Schumacher, W.A. Deficiency in thrombin-activatable fibrinolysis inhibitor (TAFI) protected mice from ferric chloride-induced vena cava thrombosis (2007), J. Thromb. Thrombolysis, 23, 41-49.
[Furusawa 2008b] Furusawa, H.; Takano, H.; Okahata, Y. Transient kinetic studies of protein hydrolyses by endo- and exo-proteases on a 27 MHz quartz-crystal microbalance (2008), Org. Biomol. Chem., 6, 727-731.
[Mallela 2008] Mallela, J.; Perkins, R.; Yang, J.; Pedigo, S.; Rimoldi, J.M.; Shariat-Madar, Z. The functional importance of the N-terminal region of human prolylcarboxypeptidase (2008), Biochem. Biophys. Res. Commun., 374, 635-640.
[Iwatsuki 2009] Iwatsuki, M.; Koizumi, Y.; Gouda, H.; Hirono, S.; Tomoda, H.; Omura, S. Lys17 in the lasso peptide lariatin A is responsible for anti-mycobacterial activity (2009), Bioorg. Med. Chem. Lett., 19, 2888-2890.
[Abeywickrema 2010] Abeywickrema, P.D.; Patel, S.B.; Byrne, N.J.; Diehl, R.E.; Hall, D.L.; Ford, R.E.; Rickert, K.W.; Reid, J.C.; Shipman, J.M.; Geissler, W.M.; Pryor, K.D.; SinhaRoy, R.; Soisson, S.M.; Lumb, K.J.; Sharma, S. Expression, purification and crystallization of human prolylcarboxypeptidase (2010), Acta Crystallogr. Sect. F, 66, 702-705.
[Zhang 2009] Zhang, Y.; Hong, X.M.; Xing, H.X.; Li, J.P.; Huo, Y.; Xu, X.P. E112D polymorphism in the prolylcarboxypeptidase gene is associated with blood pressure response to benazepril in Chinese hypertensive patients (2009), Chin. Med. Sci., 122, 2461-2465.
[Qin 2009] Qin, X.; Zeng, S.; Tian, H.; Deng, S.; Ren, J.; Zheng, Y.; Li, D.; Li, Y.; Liao, D.; Chen, S. Involvement of prolylcarboxypeptidase in the effect of rutaecarpine on the regression of mesenteric artery hypertrophy in renovascular hypertensive rats (2009), Clin. Exp. Pharmacol. Physiol., 36, 319-324.
[Palmiter 2009] Palmiter, R.D. Reduced levels of neurotransmitter-degrading enzyme PRCP promote obesity (2009), J. Clin. Invest., 119, 2130-2133.
[Wallingford 2009] Wallingford, N.; Perroud, B.; Gao, Q.; Coppola, A.; Gyengesi, E.; Liu, Z.W.; Gao, X.B.; Diament, A.; Haus, K.A.; Shariat-Madar, Z.; Mahdi, F.; Wardlaw, S.L.; Schmaier, A.H.; Warden, C.H.; Diano, S. Prolylcarboxypeptidase regulates food intake by inactivating alpha-MSH in rodents (2009), J. Clin. Invest., 119, 2291-2303.
[Ngo 2009] Ngo, M.L.; Mahdi, F.; Kolte, D.; Shariat-Madar, Z. Upregulation of prolylcarboxypeptidase (PRCP) in lipopolysaccharide (LPS) treated endothelium promotes inflammation (2009), J. Inflamm., 6, 1-9.
[Zhao 2010] Zhao, X.; Southwick, K.; Cardasis, H.L.; Du, Y.; Lassman, M.E.; Xie, D.; El-Sherbeini, M.; Geissler, W.M.; Pryor, K.D.; Verras, A.; Garcia-Calvo, M.; Shen, D.M.; Yates, N.A.; Pinto, S.; Hendrickon, R.C. Peptidomic profiling of human cerebrospinal fluid identifies YPRPIHPA as a novel substrate for prolylcarboxypeptidase (2010), Proteomics, 10, 2882-2886.
[Graham 2012a] Graham, T.H.; Liu, W.; Verras, A.; Sebhat, I.K.; Xiong, Y.; Bleasby, K.; Bhatt, U.R.; Chen, Q.; Garcia-Calvo, M.; Geissler, W.M.; Gorski, J.N.; He, H.; Lassman, M.E.; Lisnock, J.; Li, X.; Shen, Z.; Tong, X.; Tung, E.C.; Wiltsie, J.; Xiao, J.; Xie, D.; Xu, S.; Hale, J.J.; Pinto, S.; Shen, D.M. A new class of prolylcarboxypeptidase inhibitors, part 1: discovery and evaluation (2012), Bioorg. Med. Chem. Lett., 22, 2811-2817.
[Graham 2012b] Graham, T.H.; Liu, W.; Verras, A.; Reibarkh, M.; Bleasby, K.; Bhatt, U.R.; Chen, Q.; Garcia-Calvo, M.; Geissler, W.M.; Gorski, J.N.; He, H.; Lassman, M.E.; Lisnock, J.; Li, X.; Shen, Z.; Tong, X.; Tung, E.C.; Wiltsie, J.; Xie, D.; Xu, S.; Xiao, J.; Hale, J.J.; Pinto, S.; Shen, D.M. A new class of prolylcarboxypeptidase inhibitors, part 2: the aminocyclopentanes (2012), Bioorg. Med. Chem. Lett., 22, 2818-2822.
[Graham 2014] Graham, T.H.; Shu, M.; Verras, A.; Chen, Q.; Garcia-Calvo, M.; Li, X.; Lisnock, J.; Tong, X.; Tung, E.C.; Wiltsie, J.; Hale, J.J.; Pinto, S.; Shen, D.M. Pyrazoles as non-classical bioisosteres in prolylcarboxypeptidase (PrCP) inhibitors (2014), Bioorg. Med. Chem. Lett., 24, 1657-1660.
[Jeong 2014] Jeong, J.K.; Diano, S. Prolyl carboxypeptidase mRNA expression in the mouse brain (2014), Brain Res., 1542, 85-92.
[Goptar 2013] Goptar, I.A.; Shagin, D.A.; Shagina, I.A.; Mudrik, E.S.; Smirnova, Y.A.; Zhuzhikov, D.P.; Belozersky, M.A.; Dunaevsky, Y.E.; Oppert, B.; Filippova, I.Y.; Elpidina, E.N. A digestive prolyl carboxypeptidase in Tenebrio molitor larvae (2013), Insect Biochem. Mol. Biol., 43, 501-509.
[Duan 2014] Duan, L.; Ying, G.; Danzer, B.; Perez, R.E.; Shariat-Madar, Z.; Levenson, V.V.; Maki, C.G. The prolyl peptidases PRCP/PREP regulate IRS-1 stability critical for rapamycin-induced feedback activation of PI3K and AKT (2014), J. Biol. Chem., 289, 21694-21705.
[Kehoe 2014] Kehoe, K.; Brouns, R.; Verkerk, R.; Engelborghs, S.; De Deyn, P.; Hendriks, D.; De Meester, I. Prolyl carboxypeptidase activity decline correlates with severity and short-term outcome in acute ischemic stroke (2014), Neurochem. Res., 40, 81-88.
[Grobe 2013] Grobe, N.; Weir, N.M.; Leiva, O.; Ong, F.S.; Bernstein, K.E.; Schmaier, A.H.; Morris, M.; Elased, K.M. Identification of prolyl carboxypeptidase as an alternative enzyme for processing of renal angiotensin II using mass spectrometry (2013), Am. J. Physiol. Cell Physiol., 304, C945-C953 .